Putative biosynthetic pathway for stephacidin and the notoamides
Biochemical Characterization of NotB as an FAD-Dependent Oxidase in the Biosynthesis of the Notoamide Indole Alkaloids. Shengying Li, et al. J Am Chem Soc. ;134(2):788-791. PMC3275806, F2

Putative biosynthetic pathway for stephacidin and the notoamides. Structures of 11† and 14§ are revised based on results of this study (see ).
